Relations of Homo sapiens EXOC3L4 in Comparative Toxicogenomics Database, through Pathway Commons

EXOC3L4 is affected by BKM120 [PMID 36139627]; N-Nitrosopyrrolidine [PMID 32234424]; O-methyleugenol [PMID 32234424]; S-(1,2-dichlorovinyl)-L-cysteine [PMID 35811015]; aristolochic acid A [PMID 33212167]; benzo[a]pyrene [PMID 22316170, 27901495, 32234424]; copper(II) sulfate [PMID 19549813]; cyclosporin A [PMID 25562108]; folic acid [PMID 21867686]; lipopolysaccharide [PMID 35811015]; propanal [PMID 26079696]; sodium arsenite [PMID 29301061]; sotorasib [PMID 36139627]; trametinib [PMID 36139627]; triclosan [PMID 30510588]; urethane [PMID 28818685]; valproic acid [PMID 29154799, 35594946].